MNXR163987: reaction in the MetaNetX namespace

Reaction: a holo-[(phenol)carboxyphthiodiolenone synthase] + icosanoyl-AMP = H(+) + AMP + O-(S-eicosanoylpantetheine-4'-phosphoryl)-L-serine residue
Mass and charge balanced.
Compounds:
- a holo-[(phenol)carboxyphthiodiolenone synthase] (MNXM162570; metacycM:PpsAE-PKS-Protein), C14H25N3O8PS*2, charge -1, SMILES [*]N[C@@H](COP(=O)([O-])OCC(C)(C)[C@@H](O)C(=O)NCCC(=O)NCCS)C([*])=O
- icosanoyl-AMP (MNXM164565; chebi:142979), C30H51N5O8P, charge -1, SMILES CCCCCCCCCCCCCCCCCCCC(=O)OP(=O)([O-])OC[C@H]1O[C@@H](N2C=NC3=C2N=CN=C3N)[C@H](O)[C@@H]1O
- H(+) (MNXM1; mnx:PROTON), H, charge 1, SMILES [H+]
- AMP (MNXM728294; chebi:456215), C10H12N5O7P, charge -2, SMILES NC1=NC=NC2=C1N=CN2[C@@H]1O[C@H](COP(=O)([O-])[O-])[C@@H](O)[C@H]1O
- O-(S-eicosanoylpantetheine-4'-phosphoryl)-L-serine residue (MNXM8318; chebi:87848), C34H63N3O9PS*2, charge -1, SMILES [*]N[C@@H](COP(=O)([O-])OCC(C)(C)[C@@H](O)C(=O)NCCC(=O)NCCSC(=O)CCCCCCCCCCCCCCCCCCC)C([*])=O

The same reaction in each source database:
- MetaCyc RXN-18546: (arachidoyl)adenylate + a holo-[(phenol)carboxyphthiodiolenone synthase] => an arachidoyl-[(phenol)carboxyphthiodiolenone synthase] + AMP + H+
